PDCD4
Organism: Homo sapiens
Identifier: Q53EL6
Protein name: Programmed cell death protein 4

Regulation collected from pathway and interaction resources:
1. RPS6KB1 (Ribosomal protein S6 kinase beta-1) inhibits PDCD4 [ACSN, InnateDB, NCI-PID, PhosphoSite, REACH, RLIMS-P, SIGNOR, Sparser, Wang, dbPTM, iPTMnet, phosphoELM; PMID 11108711, 12713446, 15905173, 16286006, 17052453, 17053147, 18423201, 19339977, 19720745, 20647036, 20832730, 21233202, 16357133, 20661426, 23415227, 27028868, 12482958, 18296647, 19836969, 19901084, 21378410, 24405715, 25573956, 28692058, 28899909, 29806708, 30760284, 32843616, 33148274, 34727092]
2. BTRC (F-box/WD repeat-containing protein 1A) inhibits PDCD4 [ACSN, BioGRID, HINT, HPRD, InnateDB, LMPID, SIGNOR; PMID 12820959, 15071497, 15340381, 15688063, 16371461, 16611981, 16651270, 17053147, 18813803, 19797085, 18296647, 23056346, 33961781]
3. FBXW11 (F-box/WD repeat-containing protein 11) acts on PDCD4 [ACSN, HINT; PMID 12820959, 15071497, 15340381, 15688063, 16371461, 16611981, 16651270, 17053147, 18813803, 19797085, 19615732, 33961781]
4. AKT1 (RAC-alpha serine/threonine-protein kinase) inhibits PDCD4 [HPRD, InnateDB, Kinexus, PhosphoSite, SIGNOR, dbPTM, iPTMnet, phosphoELM; PMID 16357133, 18669648, 17053147, 18296647, 16964243, 17081983, 17287340, 18187866]
5. RPS6KB2 (Ribosomal protein S6 kinase beta-2) inhibits PDCD4 [ACSN, SIGNOR, iPTMnet; PMID 17053147, 18296647]
6. Signalling regulators without a cited paper, each activates PDCD4: ERBB2, TGFB1 [Wang]
7. Signalling regulators without a cited paper, each acts on PDCD4: PDK1 [HPRD, PhosphoSite, phosphoELM]; RPS6KA1 [PhosphoSite]; RPS6KA2 [iPTMnet]
8. MYB (Transcriptional activator Myb) induces transcription of PDCD4 [ARACNe-GTEx, ExTRI, GEREDB, HOCOMOCO, JASPAR, TRRUST, DoRothEA confidence B; PMID 11313950, 11470166, 12082539, 23606399]
9. NFKB1 complex represses transcription of PDCD4 [ExTRI, GOA; PMID 24413684, 24676391]
10. NFKB1+NFKB2 complex represses transcription of PDCD4 [ExTRI, GOA; PMID 24413684, 24676391]
11. NFKB1+REL complex represses transcription of PDCD4 [ExTRI, GOA; PMID 24413684, 24676391]
12. NFKB1+RELA complex represses transcription of PDCD4 [ExTRI, GOA; PMID 24413684, 24676391]
13. NFKB1+RELB complex represses transcription of PDCD4 [ExTRI, GOA; PMID 24413684, 24676391]
14. NFKB2 complex represses transcription of PDCD4 [ExTRI, GOA; PMID 24413684, 24676391]
15. NFKB2+REL complex represses transcription of PDCD4 [ExTRI, GOA; PMID 24413684, 24676391]
16. NFKB2+RELA complex represses transcription of PDCD4 [ExTRI, GOA; PMID 24413684, 24676391]
17. NFKB2+RELB complex represses transcription of PDCD4 [ExTRI, GOA; PMID 24413684, 24676391]
18. REL complex represses transcription of PDCD4 [ExTRI, GOA; PMID 24413684, 24676391]
19. RELA complex represses transcription of PDCD4 [ExTRI, GOA; PMID 24413684, 24676391]
20. RELA+RELB complex represses transcription of PDCD4 [ExTRI, GOA; PMID 24413684, 24676391]
21. RELB complex represses transcription of PDCD4 [ExTRI, GOA; PMID 24413684, 24676391]
22. REL+RELA complex represses transcription of PDCD4 [ExTRI, GOA; PMID 24413684, 24676391]
23. REL+RELB complex represses transcription of PDCD4 [ExTRI, GOA; PMID 24413684, 24676391]
24. AR (Androgen receptor) regulates transcription of PDCD4 [HTRIdb; PMID 20610535]
25. FOXP3 (Forkhead box protein P3) regulates transcription of PDCD4 [HTRIdb; PMID 20554955]
26. NFKB1 (Nuclear factor NF-kappa-B p105 subunit) represses transcription of PDCD4 [GOA; PMID 24676391]
27. NKX6-3 (Homeobox protein Nkx-6.3) induces transcription of PDCD4 [GOA; PMID 26314965]
28. hsa-miR-21 targets the mRNA of PDCD4 [miR2Disease, miRDeathDB, miRTarBase, miRecords, ncRDeathDB; PMID 17991735, 17968323, 18270520, 18372920, 18829576, 18850008, 19013014, 19133651, 19253296, 19264808, 19419954, 19509156, 19641183, 19672202, 19682430, 19836969, 19906824, 20056717, 20143188, 20219857, 20533548, 20978511, 21469086, 22212233, 22766763, 23417858, 23548551, 23708209, 23811941, 23824073, 23827854, 24659669, 24732841, 25994220, 26028073, 26320576, 26367487, 26387848, 26864640, 27240294, 27876813, 28069514, 31602231, 33042450, 33391543, 33594315, 34608109, 19276261, 19336275, 20141427, 20148895, 20447717, 20560046, 20670480, 21636706, 21763111, 21940630, 22353043, 22526161, 22547075, 22565856, 22728051, 23544605, 23558936, 24472409, 24650454, 25543482]
29. hsa-miR-21* targets the mRNA of PDCD4 [miRDeathDB, miRTarBase, ncRDeathDB; PMID 17991735, 26595526, 28123598, 19336275, 20141427, 20148895, 20447717, 20560046, 20670480, 21636706, 21763111, 21940630, 22353043, 22526161, 23544605, 23558936, 24472409, 24650454, 25543482]
30. hsa-miR-183 targets the mRNA of PDCD4 [miRDeathDB, miRTarBase, ncRDeathDB; PMID 20602797, 25211657, 25356105, 26063221, 27476679, 33078826, 34180760, 25518924]
31. hsa-miR-212-3p targets the mRNA of PDCD4 [miRTarBase, ncRDeathDB; PMID 32474742, 22547075, 22565856, 22728051]
32. hsa-miR-183* targets the mRNA of PDCD4 [miRDeathDB, ncRDeathDB; PMID 20602797, 25356105, 25518924]
33. hsa-miR-211 targets the mRNA of PDCD4 [ncRDeathDB; PMID 22547075, 22565856, 22728051]
34. hsa-miR-106a targets the mRNA of PDCD4 [ncRDeathDB; PMID 21763111, 24348845]
35. hsa-miR-106a-3p targets the mRNA of PDCD4 [ncRDeathDB; PMID 21763111, 24348845]
36. hsa-miR-16 targets the mRNA of PDCD4 [miRTarBase, miRecords; PMID 32775445, 18362358]
37. hsa-miR-182-5p targets the mRNA of PDCD4 [miRTarBase, ncRDeathDB; PMID 23296900, 23877371]
38. hsa-miR-499;hsa-miR-499-5p targets the mRNA of PDCD4 [miRTarBase, ncRDeathDB; PMID 21934092, 24646523]
39. hsa-miR-1-3p targets the mRNA of PDCD4 [miRecords; PMID 15685193]
40. hsa-miR-10b-5p targets the mRNA of PDCD4 [miRTarBase; PMID 22766763]
41. hsa-miR-135b-3p targets the mRNA of PDCD4 [miRTarBase; PMID 33089961]
42. hsa-miR-150 targets the mRNA of PDCD4 [miRTarBase; PMID 35811521]
43. hsa-miR-155* targets the mRNA of PDCD4 [miRTarBase; PMID 31851829]
44. hsa-miR-15a-5p targets the mRNA of PDCD4 [miRecords; PMID 18362358]
45. hsa-miR-182* targets the mRNA of PDCD4 [ncRDeathDB; PMID 23296900]
46. hsa-miR-200a-3p targets the mRNA of PDCD4 [miRTarBase; PMID 27734462]
47. hsa-miR-202-3p targets the mRNA of PDCD4 [miRTarBase; PMID 26276504]
48. hsa-miR-424-3p targets the mRNA of PDCD4 [ncRDeathDB; PMID 24967963]
49. hsa-miR-424-5p targets the mRNA of PDCD4 [ncRDeathDB; PMID 24967963]
50. hsa-miR-497 targets the mRNA of PDCD4 [ncRDeathDB; PMID 25080009]
51. hsa-miR-497-3p targets the mRNA of PDCD4 [ncRDeathDB; PMID 25080009]
52. hsa-miR-499-3p targets the mRNA of PDCD4 [ncRDeathDB; PMID 24646523]
53. hsa-miR-499b-5p targets the mRNA of PDCD4 [miRTarBase; PMID 21934092]
54. hsa-miR-519d-3p targets the mRNA of PDCD4 [miRTarBase; PMID 32432496]
55. hsa-miR-590 targets the mRNA of PDCD4 [miRTarBase; PMID 35640631]
56. hsa-miR-93-3p targets the mRNA of PDCD4 [miRTarBase; PMID 27021515]
57. Small molecules without a cited paper, each acts on PDCD4: 36314 [CancerDrugsDB]
58. Phosphorylation at Ser67 by RPS6KB1 [KEA, NCI-PID, PhosphoSite, REACH, RLIMS-P, SIGNOR, Sparser, dbPTM, phosphoELM; PMID 16357133, 12482958, 17053147, 18296647, 19836969, 21378410, 24405715, 25573956, 28692058, 28899909, 29806708, 30760284, 32843616, 33148274, 34727092]; AKT1 [KEA, NCI-PID, PhosphoSite, REACH, RLIMS-P, SIGNOR, Sparser, dbPTM, phosphoELM; PMID 16357133, 12482958, 17053147, 18296647, 19836969, 21378410, 24405715, 25573956, 28692058, 28899909, 29806708, 30760284, 32843616, 33148274, 34727092]; PDK1 [PhosphoSite, phosphoELM]
59. Phosphorylation at Ser76 by RPS6KA1 [PhosphoSite]
60. Phosphorylation at Ser457 by AKT1 [HPRD, KEA, PhosphoSite, SIGNOR, dbPTM, phosphoELM; PMID 18669648, 16357133, 16964243, 17081983, 17287340, 18187866]; RPS6KB1 [PhosphoSite, REACH, Sparser; PMID 19901084, 33148274]; RPS6KA1 [PhosphoSite]; PDK1 [HPRD, PhosphoSite, phosphoELM]
61. Binding partners, no direction known: EIF4A1 [DIP, HINT, IntAct, Lit-BM-17, SPIKE; PMID 18296639, 19204291, 17353931, 24413684, 33020149, 33961781, 38641729, 17053147, 22586265]; EIF4A2 [HINT, HuRI, IntAct, SPIKE; PMID 17353931, 25416956]; EIF4A3 [HuRI, IntAct; PMID 25416956, 32296183]; PDCD4 [HINT, HPRD; PMID 12054647, 18296639, 19153607, 19204291]; RPL5 [HINT, HPRD, Lit-BM-17, SPIKE; PMID 12054647, 35271311, 16189514]; RPLP1 [HPRD, SPIKE; PMID 12054647, 16189514]; RPS13 [HPRD, Lit-BM-17, SPIKE; PMID 12054647, 16189514]

Intercellular roles and location: intracellular